Heavner2012 - Metabolic Network of S.cerevisiae (BioModels MODEL1209060000): Transport reactions (part 1 of 2)
Organism: Saccharomyces cerevisiae
238 reactions and 240 genes.

- UDP-D-glucose [cytoplasm] <-> (1->3)-beta-D-glucan [cell envelope] + H+ [cytoplasm] + UDP [cytoplasm]. 1,3-beta-glucan synthase, encoded by GSC2 or FKS1.
- UDP-D-glucose [cytoplasm] <-> (1->6)-beta-D-glucan [cell envelope] + H+ [cytoplasm] + UDP [cytoplasm]. 1,6-beta-glucan synthase, encoded by SKN1 or KRE6.
- ADP [mitochondrion] + 3 H+ [cytoplasm] + phosphate [mitochondrion] <-> ATP [mitochondrion] + 2 H+ [mitochondrion] + H2O [mitochondrion]. ATP synthase, encoded by (ATP8 and ATP6 and OLI1 and ATP1 and ATP3 and ATP16 and ATP5 and TIM11 and ATP17 and ATP2 and ATP7 and ATP14 and ATP18 and ATP4 and ATP15) or (ATP8 and ATP6 and OLI1 and ATP1 and ATP3 and ATP16 and ATP5 and ATP17 and ATP2 and ATP7 and ATP14 and ATP18 and ATP4 and ATP15 and ATP20).
- ATP [cytoplasm] + H2O [cytoplasm] <-> ADP [cytoplasm] + H+ [extracellular] + phosphate [cytoplasm]. ATPase, cytosolic, encoded by (PMP1 and PMP2 and PMA1) or (PMP1 and PMP2 and PMA2).
- chitin [cytoplasm] + H2O [cytoplasm] <-> acetate [cytoplasm] + chitosan [cell envelope] + H+ [cytoplasm]. chitin deacetylase, encoded by CDA1 or CDA2.
- acetate [extracellular] + H+ [extracellular] <-> acetate [cytoplasm] + H+ [cytoplasm]. acetate transport, encoded by BPH1.
- acetate [extracellular] <-> acetate [cytoplasm]. acetate transport, encoded by ADY2.
- (S)-dihydroorotate [cytoplasm] + ubiquinone-6 [mitochondrion] <-> orotate [cytoplasm] + ubiquinol-6 [mitochondrion]. dihydoorotic acid (ubiquinone-6), encoded by URA1.
- dolichyl phosphate [cytoplasm] + GDP-alpha-D-mannose [cytoplasm] <-> dolichyl D-mannosyl phosphate [endoplasmic reticulum] + GDP [cytoplasm]. dolichyl-phosphate D-mannosyltransferase, encoded by DPM1.
- formate [cytoplasm] + H+ [cytoplasm] + ubiquinone-6 [mitochondrion] <-> carbon dioxide [cytoplasm] + ubiquinol-6 [mitochondrion]. formate  dehydrogenase, cytosolic/mitochondrial, no gene assigned. PMID 11921099.
- 6-[6-(2-aminoethylphosphoryl)-alpha-mannosyl-(1->6)-2-(2-aminoethylphosphoryl)-alpha-mannosyl-(1->6)-alpha-2-(2-aminoethylphosphoryl)mannosyl-(1->4)-alpha-glucosaminyl]-O-acyl-1-phosphatidyl-1D-myo-inositol [endoplasmic reticulum] + protein with GPI signal [endoplasmic reticulum membrane] <-> glycan G13045 [endoplasmic reticulum]. GPI-anchor assembly, step 10, GPI-modification of newly synthesised protein, encoded by GPI11 and GPI17 and GPI16 and GAA1 and GAB1.
- 1,2-diacylglycerol 3-diphosphate [cell envelope] + H2O [cytoplasm] <-> 2 H+ [cell envelope] + phosphate [cytoplasm] + phosphatidate [cell envelope]. lipid phosphate phosphatase, encoded by LPP1.
- H2O [cytoplasm] + phosphatidylcholine [cell envelope] <-> choline [cell envelope] + phosphatidate [cell envelope]. phospholipase D, encoded by SPO14.
- H+ [cytoplasm] + NADH [cytoplasm] + ubiquinone-6 [mitochondrion] <-> NAD [cytoplasm] + ubiquinol-6 [mitochondrion]. NADH dehydrogenase, cytosolic/mitochondrial, encoded by NDE2 or NDE1.
- 2.5 H+ [mitochondrion] + NADH [mitochondrion] + ubiquinone-6 [mitochondrion] <-> 1.5 H+ [cytoplasm] + NAD [mitochondrion] + ubiquinol-6 [mitochondrion]. NADH:ubiquinone oxidoreductase, encoded by NDI1.
- oxysterol [endoplasmic reticulum] + HES1 [cytoplasm] <-> HES1:oxysterol [cytoplasm]. OSH5 endoplasmic reticulum to cytoplasm, no gene assigned. PMID 17434796.
- palmitoyl-CoA [cytoplasm] + Ras protein with CaaX motif at C terminal, a=aliphatic residue, X=any residue [endoplasmic reticulum] <-> coenzyme A [endoplasmic reticulum] + palmitoylated Ras protein [endoplasmic reticulum]. palmitoylation of Ras(CaaX) proteins, encoded by ERF2 and SHR5.
- palmitoyl-CoA [vacuole] + VAC8 [vacuolar membrane] <-> palmitoylated YEL013W [vacuolar membrane]. palmitoylation of YEL013W, encoded by PFA3.
- H2O [cytoplasm] + phosphatidylglycerol [lipid particle] <-> diglyceride [lipid particle] + glycerol 3-phosphate [lipid particle]. phosphatidyl glycerol phospholipase C, encoded by PGC1.
- diglyceride [lipid particle] + fatty acid [lipid particle] <-> H2O [cytoplasm] + triglyceride [lipid particle]. triacylglycerol lipase, encoded by TGL4 or TGL3 or TGL5.
- CDP-diacylglycerol [cell envelope] + myo-inositol [cell envelope] <-> 1-phosphatidyl-1D-myo-inositol [cell envelope] + CMP [cytoplasm] + 2 H+ [cell envelope]. phosphatidylinositol synthase, encoded by PIS1.
- 1-phosphatidyl-1D-myo-inositol 3-phosphate [cell envelope] + H2O [cytoplasm] <-> 1-phosphatidyl-1D-myo-inositol [cell envelope] + 2 H+ [cell envelope] + phosphate [cytoplasm]. polyphosphatidylinositol phosphatase, encoded by INP52 or INP53.
- 1-phosphatidyl-1D-myo-inositol 4-phosphate [cell envelope] + H2O [cytoplasm] <-> 1-phosphatidyl-1D-myo-inositol [cell envelope] + 2 H+ [cell envelope] + phosphate [cytoplasm]. polyphosphatidylinositol phosphatase, encoded by INP52 or INP53.
- 1-phosphatidyl-1D-myo-inositol [cell envelope] + ATP [cytoplasm] <-> 1-phosphatidyl-1D-myo-inositol 4-phosphate [cell envelope] + ADP [cytoplasm]. phosphatidylinositol 4-kinase, encoded by LSB6 or STT4.
- 1-phosphatidyl-1D-myo-inositol 4,5-bisphosphate [cell envelope] + H2O [cytoplasm] <-> 1-phosphatidyl-1D-myo-inositol 4-phosphate [cell envelope] + 2 H+ [cell envelope] + phosphate [cytoplasm]. phosphatidylinositol 4,5-bisphosphate 5-phosphatase, encoded by INP51 or INP52 or INP53.
- ATP [cytoplasm] + phosphatidylinositol [cell envelope] <-> 1-phosphatidyl-1D-myo-inositol 4-phosphate [cell envelope] + ADP [cytoplasm]. type II phosphatidylinositol 4-kinase, encoded by LSB6.
- 1-phosphatidyl-1D-myo-inositol 4-phosphate [cell envelope] + ATP [cytoplasm] <-> 1-phosphatidyl-1D-myo-inositol 4,5-bisphosphate [cell envelope] + ADP [cytoplasm]. phosphatidylinositol-4-phosphate 5-kinase, encoded by MSS4.
- 1D-myo-inositol 4,5-bisphosphate:SLM1 [cytoplasm] + AVO1:AVO2:BIT61:LST8:TOR2:TSC11 [cell envelope] <-> 1D-myo-inositol 4,5-bisphosphate:AVO1:AVO2:BIT61:LST8:SLM1:TOR2:TSC11 [cell envelope]. PI4,5P2:YIL105C binding to TORC2 at plasma membrane, no gene assigned. PMID 15689497.
- 1D-myo-inositol 4,5-bisphosphate:SLM2 [cytoplasm] + AVO1:AVO2:BIT61:LST8:TOR2:TSC11 [cell envelope] <-> 1D-myo-inositol 4,5-bisphosphate:AVO1:AVO2:BIT61:LST8:SLM2:TOR2:TSC11 [cell envelope]. PI4,5P2:YNL047C binding to TORC2 at plasma membrane, no gene assigned. PMID 15689497.
- 1-phosphatidyl-1D-myo-inositol 3-phosphate [vacuole] + PIB1 [vacuolar membrane] <-> PIB1:phosphatidylinositol 3-phosphate [vacuole]. Pib1-Ptdins(3)P binding, no gene assigned. PMID 11526110.
- ergosterol [lipid particle] + fatty acid [lipid particle] <-> ergosterol ester [lipid particle] + H2O [cytoplasm]. steryl ester hydrolase, encoded by TGL1 or YEH1.
- fatty acid [lipid particle] + fecosterol [lipid particle] <-> fecosterol ester [lipid particle] + H2O [cytoplasm]. steryl ester hydrolase, encoded by TGL1 or YEH1.
- fatty acid [lipid particle] + zymosterol [lipid particle] <-> H2O [cytoplasm] + zymosterol ester [lipid particle]. steryl ester hydrolase, encoded by TGL1 or YEH1.
- ergosterol ester [cell envelope] + H2O [cytoplasm] <-> ergosterol [cell envelope] + fatty acid [cell envelope]. steryl ester hydrolase, encoded by YEH2.
- ergosterol [cell envelope] <-> ergosterol [cytoplasm]. ergosterol transport, encoded by PDR11 or AUS1.
- ergosterol [extracellular] <-> ergosterol [cytoplasm]. ergosterol transport, encoded by PDR11 or AUS1.
- fatty acid [cell envelope] + H+ [cell envelope] + sn-glycero-3-phosphocholine [cell envelope] <-> 1-acylglycerophosphocholine [cell envelope] + H2O [cytoplasm]. phospholipase B, encoded by PLB2 or PLB3.
- 2 fatty acid [cell envelope] + H+ [cell envelope] + sn-glycero-3-phosphocholine [cell envelope] <-> 2 H2O [cytoplasm] + phosphatidylcholine [cell envelope]. phospholipase B, encoded by PLB1.
- phosphatidylcholine [cytoplasm] <-> phosphatidylcholine [cell envelope]. DNF1 flippase, encoded by DNF2 or DNF1.
- 2 fatty acid [cell envelope] + glycerophosphatidylethanolamine [cell envelope] <-> 2 H2O [cytoplasm] + phosphatidylethanolamine [cell envelope]. phospholipase B, encoded by PLB1.
- phosphatidylethanolamine [cytoplasm] <-> phosphatidylethanolamine [cell envelope]. DNF1 flippase, encoded by DNF2 or DNF1.
- fecosterol ester [cell envelope] + H2O [cytoplasm] <-> fatty acid [cell envelope] + fecosterol [cell envelope]. steryl ester hydrolase, encoded by YEH2.
- H2O [cytoplasm] + zymosterol ester [cell envelope] <-> fatty acid [cell envelope] + zymosterol [cell envelope]. steryl ester hydrolase, encoded by YEH2.
- zymosterol [extracellular] <-> zymosterol [cell envelope]. zymosterol transport, encoded by PDR11 or AUS1.
- fecosterol [cell envelope] <-> fecosterol [cytoplasm]. fecosterol transport, encoded by PDR11 or AUS1.
- fecosterol [extracellular] <-> fecosterol [cytoplasm]. fecosterol transport, encoded by PDR11 or AUS1.
- fecosterol [cytoplasm] <-> fecosterol [endoplasmic reticulum]. fecosterol transport, no gene assigned. PMID 17434796.
- ATP [vacuole] + H2O [vacuole] + taurocholic acid [cytoplasm] <-> ADP [vacuole] + H+ [vacuole] + phosphate [vacuole] + taurocholic acid [vacuole]. taurcholate via ABC system, encoded by YBT1.
- ATP [Golgi] + 2 H+ [Golgi] + H2O [Golgi] <-> ADP [Golgi] + 3 H+ [cytoplasm] + phosphate [Golgi]. V-ATPase, Golgi, encoded by VMA2 and VMA1 and VMA3 and VMA8 and VMA7 and VMA16 and VMA10 and VMA5 and VMA6 and STV1 and VMA4 and VMA11 and VMA13.
- ATP [vacuole] + 2 H+ [vacuole] + H2O [vacuole] <-> ADP [vacuole] + 3 H+ [cytoplasm] + phosphate [vacuole]. V-ATPase, vacuole, encoded by VMA2 and VMA1 and VMA3 and VMA8 and VMA7 and VMA16 and VMA10 and VMA5 and VMA6 and VPH1 and VMA4 and VMA11 and VMA13.
- (R)-mevalonate [extracellular] <-> (R)-mevalonate [cytoplasm]. (R)-mevalonate transport, no gene assigned. PMID 15215118.
- (R,R)-2,3-butanediol [cytoplasm] <-> (R,R)-2,3-butanediol [extracellular]. (R,R)-butanediol transport, no gene assigned. PMID 10938079.
- 2-methylbutyl acetate [cytoplasm] <-> 2-methylbutyl acetate [extracellular]. 2-methylbutyl transport, no gene assigned. PMID 10653746.
- 3-hexaprenyl-4,5-dihydroxybenzoic acid [cytoplasm] <-> 3-hexaprenyl-4,5-dihydroxybenzoic acid [mitochondrion]. 3-hexaprenyl-4,5-dihydroxybenzoate transport, no gene assigned. PMID 11583838.
- gamma-aminobutyrate [extracellular] + H+ [extracellular] <-> gamma-aminobutyrate [cytoplasm] + H+ [cytoplasm]. 4-aminobutyrate transport, encoded by UGA4 or PUT4.
- 5-aminolevulinate [extracellular] + H+ [extracellular] <-> 5-aminolevulinate [cytoplasm] + H+ [cytoplasm]. 5-aminolevulinate transport, encoded by UGA4.
- 5-formyltetrahydrofolic acid [extracellular] <-> 5-formyltetrahydrofolic acid [cytoplasm]. 5-formyltetrahydrofolic acid transport, no gene assigned. PMID 8573145.
- 8-amino-7-oxononanoate [extracellular] + H+ [extracellular] <-> 8-amino-7-oxononanoate [cytoplasm] + H+ [cytoplasm]. 8-Amino-7-oxononanoate transport, encoded by BIO5.
- ethyl acetate [cytoplasm] <-> ethyl acetate [extracellular]. acetic ester transport, no gene assigned. PMID 10653746.
- adenine [extracellular] + H+ [extracellular] <-> adenine [cytoplasm] + H+ [cytoplasm]. adenine transport, encoded by FCY2 or FCY21 or FCY22 or TPN1.
- adenosine [extracellular] + H+ [extracellular] <-> adenosine [cytoplasm] + H+ [cytoplasm]. adenosine transport, encoded by FUN26.
- ADP [cytoplasm] + ATP [mitochondrion] + H+ [cytoplasm] <-> ADP [mitochondrion] + ATP [cytoplasm] + H+ [mitochondrion]. ADP/ATP transporter, encoded by PET9 or AAC3 or AAC1.
- ADP [peroxisome] + ATP [cytoplasm] + H+ [peroxisome] <-> ADP [cytoplasm] + ATP [peroxisome] + H+ [cytoplasm]. ADP/ATP transporter, encoded by ANT1.
- allantoate [extracellular] <-> allantoate [cytoplasm]. allantoate uniport, encoded by DAL5.
- allantoin [extracellular] <-> allantoin [cytoplasm]. allantoin uniport, encoded by DAL4.
- ammonium [extracellular] <-> ammonium [cytoplasm]. ammonia transport, encoded by ATO3 or MEP1 or MEP2 or MEP3.
- AMP [peroxisome] + ATP [cytoplasm] + H+ [peroxisome] <-> AMP [cytoplasm] + ATP [peroxisome] + H+ [cytoplasm]. AMP/ATP transporter, encoded by ANT1.
- biotin [extracellular] + H+ [extracellular] <-> biotin [cytoplasm] + H+ [cytoplasm]. biotin uptake, encoded by VHT1.
- (R)-carnitine [mitochondrion] + O-acetylcarnitine [cytoplasm] <-> (R)-carnitine [cytoplasm] + O-acetylcarnitine [mitochondrion]. carnithine-acetylcarnithine carrier, encoded by CRC1.
- (R)-carnitine [extracellular] <-> (R)-carnitine [cytoplasm]. L-carnitine transport, encoded by AGP2.
- ceramide-2' (C24) [endoplasmic reticulum] <-> ceramide-2' (C24) [Golgi]. ceramide-2' (sphinganine:n-C24:0OH) transport, no gene assigned. PMID 12484746.
- ceramide-2' (C26) [endoplasmic reticulum] <-> ceramide-2' (C26) [Golgi]. ceramide-2' (sphinganine:n-C26:0OH) transport, no gene assigned. PMID 12484746.
- ceramide-3 (C24) [endoplasmic reticulum] <-> ceramide-3 (C24) [Golgi]. ceramide-3 (Phytosphingosine:n-C24:0OH) transport, no gene assigned. PMID 12484746.
- ceramide-3 (C26) [endoplasmic reticulum] <-> ceramide-3 (C26) [Golgi]. ceramide-3 (Phytosphingosine:n-C26:0OH) transport, no gene assigned. PMID 12484746.
- choline [extracellular] + H+ [extracellular] <-> choline [cytoplasm] + H+ [cytoplasm]. choline transport, encoded by HNM1.
- coenzyme A [cytoplasm] <-> coenzyme A [mitochondrion]. coenzyme A transport, encoded by LEU5.
- CMP [mitochondrion] + CTP [cytoplasm] + H+ [cytoplasm] <-> CMP [cytoplasm] + CTP [mitochondrion] + H+ [mitochondrion]. CTP transport, encoded by RIM2.
- CMP [mitochondrion] + CTP [cytoplasm] + 2 H+ [cytoplasm] <-> CMP [cytoplasm] + CTP [mitochondrion] + 2 H+ [mitochondrion]. CTP/CMP antiport, encoded by RIM2.
- cytidine [extracellular] + H+ [extracellular] <-> cytidine [cytoplasm] + H+ [cytoplasm]. cytidine transport, encoded by FUN26.
- cytosine [extracellular] + H+ [extracellular] <-> cytosine [cytoplasm] + H+ [cytoplasm]. cytosine transport, encoded by FCY2 or FCY21 or FCY22 or TPN1.
- D-fructose [extracellular] + H+ [extracellular] <-> D-fructose [cytoplasm] + H+ [cytoplasm]. D-fructose transport, encoded by HXT15 or HXT7 or HXT6 or HXT3 or HXT13 or HXT10 or HXT4 or HXT1 or HXT5 or HXT8 or HXT9 or HXT16 or HXT2 or HXT17 or HXT11.
- D-galactose [extracellular] + H+ [extracellular] <-> D-galactose [cytoplasm] + H+ [cytoplasm]. D-galactose transport, encoded by STL1 or HXT10 or HXT9 or GAL2 or HXT14 or HXT11.
- (R)-lactate [extracellular] + H+ [extracellular] <-> (R)-lactate [cytoplasm] + H+ [cytoplasm]. D-lactate transport, encoded by JEN1.
- (R)-lactate [cytoplasm] + 2 ferricytochrome c [mitochondrion] <-> 2 ferrocytochrome c [mitochondrion] + pyruvate [cytoplasm]. (R)-lactate:ferricytochrome-c 2-oxidoreductase, encoded by (DLD1 and CYC7) or (DLD1 and CYC1) or (CYC7 and DLD3) or (DLD3 and CYC1).
- (S)-lactate [cytoplasm] + 2 ferricytochrome c [mitochondrion] <-> 2 ferrocytochrome c [mitochondrion] + pyruvate [cytoplasm]. (S)-lactate:ferricytochrome-c 2-oxidoreductase, encoded by (CYC7 and CYB2) or (CYC1 and CYB2).
- 4 ferrocytochrome c [mitochondrion] + 2 H+ [mitochondrion] + oxygen [mitochondrion] <-> 4 ferricytochrome c [mitochondrion] + 2 H+ [cytoplasm] + 2 H2O [mitochondrion]. ferrocytochrome-c:oxygen oxidoreductase, encoded by (COX1 and COX2 and COX3 and COX9 and CYC7 and COX4 and COX13 and COX6 and COX5B and COX12 and COX8 and COX7) or (COX1 and COX2 and COX3 and COX9 and CYC7 and COX4 and COX13 and COX6 and COX12 and COX8 and COX7 and COX5A) or (COX1 and COX2 and COX3 and COX9 and COX4 and COX13 and COX6 and COX5B and CYC1 and COX12 and COX8 and COX7) or (COX1 and COX2 and COX3 and COX9 and COX4 and COX13 and COX6 and CYC1 and COX12 and COX8 and COX7 and COX5A).
- 2 ferricytochrome c [mitochondrion] + 1.5 H+ [mitochondrion] + ubiquinol-6 [mitochondrion] <-> 2 ferrocytochrome c [mitochondrion] + 1.5 H+ [cytoplasm] + ubiquinone-6 [mitochondrion]. ferrocytochrome-c:oxygen oxidoreductase, encoded by (COB and COR1 and QCR7 and RIP1 and CYC7 and QCR6 and QCR9 and QCR10 and QCR8 and CYT1 and QCR2) or (COB and COR1 and QCR7 and RIP1 and QCR6 and QCR9 and QCR10 and QCR8 and CYC1 and CYT1 and QCR2).
- (R)-lactate [cytoplasm] + pyruvate [mitochondrion] <-> (R)-lactate [mitochondrion] + pyruvate [cytoplasm]. D-lactate/pyruvate antiport, no gene assigned. PMID 14871487.
- (R)-lactate [cytoplasm] + H+ [cytoplasm] <-> (R)-lactate [mitochondrion] + H+ [mitochondrion]. D-lactate transport, no gene assigned. PMID 14871487.
- H+ [extracellular] + pyruvate [extracellular] <-> H+ [cytoplasm] + pyruvate [cytoplasm]. pyruvate transport, encoded by JEN1.
- D-mannose [extracellular] + H+ [extracellular] <-> D-mannose [cytoplasm] + H+ [cytoplasm]. D-mannose transport, encoded by HXT15 or HXT7 or HXT6 or HXT3 or HXT13 or HXT10 or HXT4 or HXT1 or HXT5 or HXT8 or HXT9 or HXT16 or HXT2 or HXT17 or HXT11.
- phosphatidylcholine [Golgi] <-> phosphatidylcholine [cytoplasm]. DNF3 flippase, encoded by DNF3.
- phosphatidylethanolamine [cytoplasm] <-> phosphatidylethanolamine [Golgi]. DNF3 flippase, encoded by DNF3.
- phosphatidyl-L-serine [Golgi] <-> phosphatidyl-L-serine [cytoplasm]. DNF3 flippase, encoded by DNF3.
- phosphatidyl-L-serine [cytoplasm] <-> phosphatidyl-L-serine [cell envelope]. DNF1 flippase, encoded by DNF2 or DNF1.
- episterol [extracellular] <-> episterol [cytoplasm]. episterol transport, encoded by PDR11 or AUS1.
- ethanolamine [extracellular] <-> ethanolamine [cytoplasm]. ethanolamine transport, no gene assigned. PMID 15201274.
- FAD [cytoplasm] + FMN [mitochondrion] <-> FAD [mitochondrion] + FMN [cytoplasm]. fad/FMN antiport, encoded by FLX1.
- FMN [mitochondrion] + H+ [cytoplasm] + UMP [mitochondrion] + UTP [cytoplasm] <-> FMN [cytoplasm] + H+ [mitochondrion] + UMP [cytoplasm] + UTP [mitochondrion]. UTP transport, encoded by RIM2.
- 2 H+ [cytoplasm] + UMP [mitochondrion] + UTP [cytoplasm] <-> 2 H+ [mitochondrion] + UMP [cytoplasm] + UTP [mitochondrion]. UTP/UMP antiport, encoded by RIM2.
- FADH2 [cytoplasm] <-> FADH2 [mitochondrion]. fadH2 transport, encoded by FLX1.
- lignoceric acid [cytoplasm] <-> lignoceric acid [peroxisome]. fatty acid transport, encoded by FAT1.
- cerotate [cytoplasm] <-> cerotate [peroxisome]. fatty acid transport, encoded by FAT1.
- ATP [peroxisome] + H2O [peroxisome] + myristoyl-CoA [cytoplasm] <-> ADP [peroxisome] + H+ [peroxisome] + myristoyl-CoA [peroxisome] + phosphate [peroxisome]. fatty acid transport via ABC system, encoded by PXA2 and PXA1.
- ATP [peroxisome] + H2O [peroxisome] + tetradecenoyl-CoA [cytoplasm] <-> ADP [peroxisome] + H+ [peroxisome] + phosphate [peroxisome] + tetradecenoyl-CoA [peroxisome]. fatty acid transport via ABC system, encoded by PXA2 and PXA1.
- ATP [peroxisome] + H2O [peroxisome] + palmitoyl-CoA [cytoplasm] <-> ADP [peroxisome] + H+ [peroxisome] + palmitoyl-CoA [peroxisome] + phosphate [peroxisome]. fatty acyl-CoA transport via ABC system, encoded by PXA2 and PXA1.
- ATP [peroxisome] + H2O [peroxisome] + hexadec-2-enoyl-CoA [cytoplasm] <-> ADP [peroxisome] + H+ [peroxisome] + hexadec-2-enoyl-CoA [peroxisome] + phosphate [peroxisome]. fatty acyl-CoA transport via ABC system, encoded by PXA2 and PXA1.